MNXR118836: reaction in the MetaNetX namespace

Reaction: S-adenosyl-L-homocysteine + 7,4'-dihydroxy, 8-methoxyflavone = S-adenosyl-L-methionine + 4',7,8-trihydroxyflavone
Mass and charge balanced.
Compounds:
- S-adenosyl-L-homocysteine (MNXM1102167; chebi:57856), C14H20N6O5S, charge 0, SMILES NC1=NC=NC2=C1N=CN2[C@@H]1O[C@H](CSCC[C@H]([NH3+])C(=O)[O-])[C@@H](O)[C@H]1O
- 7,4'-dihydroxy, 8-methoxyflavone (MNXM148680; metacycM:CPD-15481), C16H12O5, charge 0, SMILES COC1=C(O)C=CC2=C1OC(C1=CC=C(O)C=C1)=CC2=O
- S-adenosyl-L-methionine (MNXM1363767; chebi:59789), C15H23N6O5S, charge 1, SMILES C[S+](CC[C@H]([NH3+])C(=O)[O-])C[C@H]1O[C@@H](N2C=NC3=C2N=CN=C3N)[C@H](O)[C@@H]1O
- 4',7,8-trihydroxyflavone (MNXM148681; chebi:192709), C15H9O5, charge -1, SMILES O=C1C=C(C2=CC=C(O)C=C2)OC2=C1C=CC([O-])=C2O
EC numbers: 2.1.1

The same reaction in each source database:
- MetaCyc RXN-14658: S-adenosyl-L-methionine + 7,8,4'-trihydroxyflavone => H+ + S-adenosyl-L-homocysteine + 7,4'-dihydroxy, 8-methoxyflavone
- ModelSEED rxn40646: S-Adenosyl-L-methionine + 4H-1-benzopyran-4-one, 7,8-dihydroxy-2-(4-hydroxyphenyl)- = S-Adenosyl-homocysteine + 4H-1-benzopyran-4-one, 7-hydroxy-2-(4-hydroxyphenyl)-8-methoxy-
